mRNA processing
Rattus norvegicus pathway, WikiPathways WP529
This pathway was inferred from Homo sapiens pathway WP411 (r95128)] with a 91.0% conversion rate.
Classified as: transcription pathway; spliceosome pathway

This process describes the conversion of precursor messenger RNA into mature messenger RNA (mRNA). 
The pre-mRNA molecule undergoes three main modifications. These modifications are 5' capping, 3' polyadenylation, and RNA splicing, which occur in the cell nucleus before the RNA is translated.

5' Capping: Capping of the pre-mRNA involves the addition of 7-methylguanosine (m7G) to the 5' end. The cap protects the 5' end of the primary RNA transcript from attack by ribonucleases that have specificity to the 3'5' phosphodiester bonds.

3' Processing: The pre-mRNA processing at the 3' end of the RNA molecule involves cleavage of its 3' end and then the addition of about 200 adenine residues to form a poly(A) tail. As the poly(A) tails is synthesised, it binds multiple copies of poly(A) binding protein, which protects the 3'end from ribonuclease digestion.

Splicing: RNA splicing is the process by which introns, regions of RNA that do not code for protein, are removed from the pre-mRNA and the remaining exons connected to re-form a single continuous molecule. 

Description adapted from Wikipedia: http://en.wikipedia.org/wiki/Post-transcriptional_modification

Pathway adapted from http://www.reactome.org.

How the pathway is wired (the order is not curated; it follows the arrows of the diagram):
1. 3' leads to 3'; 5'
2. 3'; 5' leads to 5'
3. iPo; Primary RNA transcript; 3'; Rngtt (capping enzyme); Rnmt (methyltransferase); 5'; 5'; 3'; 5'; Polr2a leads to 5' G cap; pre-mRNA; hnRNPs; 3'
4. 5' G cap; pre-mRNA; hnRNPs; 3' leads to U2 snRNP
5. (Prpf4, U4 snRNA, Snu13 (Snu13-ps5)) -- snRNP Sm core complex
6. (Rnu6 RNA, Snu13 (Snu13-ps5), Prpf4, AC126899.1) -- snRNP Sm core complex
7. (Prpf6, Snrnp40, U5 snRNA, Txnl4a) -- snRNP Sm core complex
8. (Snu13 (Snu13-ps5), AC126899.1, Prpf8, Eftud2) -- snRNP Sm core complex
9. SR-binding sites leads to Regulation of Alternative Splicing
10. Kinases Phosphorylating RS domains? leads to SR-kinases
11. CA leads to CA

Also drawn, without a connecting line: (U2af1, U2af2); (Sf3a2, Sf3a1, Sf3a3); (Sf3b5, Sf3b3, Sf3b2, Sf3b4, Sf3b1); (Srsf9, Srsf1, Srsf6, Srsf3, Srsf2, Srsf5, Srsf7); (Snrpa1, Snrpb2); (Rngtt, Supt5h, POLR2A, Rnmt); (Snrpd3, Snrpd1, SNRPD2, Snrpf, Snrpep2 (Snrpepl2), SNRPG, Snrpb); (Cstf3, Cstf2, Cstf2t, Cstf1); (Hnrnpm, AABR07060628.1, Hnrnpa2b1, Hnrnpr, Hnrnph2, Hnrnpu, HNRPA3P1, Hnrnpk, Hnrnpd, LOC103689931 (Hnrnpab), HNRPC, AABR07051190.1, Rbmx, Hnrnph1); (Ncbp2, Ncbp1); (Cpsf3, Cpsf4, Cpsf2, Cpsf1); (U1 snRNA, Snrnp70, Snrpa); Nudt21; Pabpn1; Clp1; Papola; Dhx9; Fus; Rbm5; Mettl3; Ybx1; Cd2bp2; Sugp1; Smc1a; U2; Srsf4; Cdc40; ATP; DNAJC8; Dhx38; Prpf8; Phf5a; Ptbp1; Clk1; Ddx1; Dicer1; Clk2 (Scamp3); Ddx20; Clk3; Dhx8; Prpf18; Clk4; Dhx15; Celf1; Prpf4b; Dhx16; Rbm39; Srpk1; Nono; SRPK2; Xrn2; Celf4; Pskh1; Spop; Celf2; Prpf3; Ptbp2; Prpf40a; Ppm1g; Rbm17; Prmt1; Lsm7; Sfswap; Prmt2; Snrpn; Tra2b; PCBP2; Nxf1; Srek1; Sfpq; Sugp2; Clasrp; Tmed10; LOC688526 (AABR07037800.1); Srsf10; Srrm1; Srp54a

Members (125): Prpf4, Snrpa1, Rbm17, Snrpd3, Ncbp2, Dnajc8, Rngtt, Snrpd1, Sf3a2, Snrpd2, Xrn2, Dhx16, Hnrnpm, AABR07060628.1, Celf2, Spop, Hnrnpa2b1, Phf5a, Sf3b5, Hnrnpr, Prpf6, Ybx1, Srsf9, Sugp1, Snu13-ps5, Sf3b3, Prpf40a, Pskh1, Snrpb2, Hnrnph2, Snrnp40, Hnrnpu, Pcbp2, Lsm7, Ddx1, Srpk1, U2af1, Tra2b, Srpk2, Hnrnpk, Supt5h, Srp54a, Prpf4b, Celf1, Srsf1, Clp1, Snrpf, Mettl3, Srsf6, Nxf1, Sf3b2, Sfpq, Rbm5, Prpf3, Srsf10, Cstf3, Papola, Hnrnpd, Cpsf3, Hnrnpab, Clasrp, Polr2a, Dicer1, Pabpn1, U2, Prmt1, Cpsf4, Sfswap, Srsf3, Sf3a1, Cd2bp2, AC126899.1, Tmed10, Cpsf2, Cpsf1, Srsf2, Ppm1g, Nudt21, Sf3b4, Cstf2, Dhx38, Srek1, Srsf4, Scamp3, Prpf8, Sf3a3, Snrpn, Clk4, Sf3b1, Prmt2, Ddx20, Nono, Celf4, Srsf5, Prpf18, Cstf2t, Ptbp1, Cstf1, AABR07051190.1, U2af2, Srsf7, Dhx9, Sugp2, Srrm1, Rnmt, Snrpepl2, Cdc40, Snrpg, Rbmx, Snrpb, Smc1a, Snrnp70, Txnl4a, Ncbp1, Dhx8, Clk1, Clk3, Ptbp2, Eftud2, Rbm39, Snrpa, Hnrnph1, Fus, AABR07037800.1, Dhx15

Compounds: GMP (CAS 85-32-5), ATP (CAS 1927-31-7)

Diagram labels: Note: New participating members shown at each step; right click on blue text for detailed information; (1); mRNA Capping; (2); Processing of Intron-Containing Pre-mRNA; (3); mRNA 3'-end processing; CPSF; CstF; (2c); mRNA splicing (major pathway); CF I; Poly(A)-binding protein II; Formation of the Spliceosomal E complex; CF II; U1 snRNP; Poly(A) polymerase alpha; (2a); Internal methylation of mRNA; U2AF; RNA helicase A; Cap Binding; Serine/Argenine Rich Proteins(SR); Additional Factors; mRNA polyadenylation; Cleavage of mRNA at the 3'-end; Methylation of mRNA; snRNP Sm core complex; Cleavage at the 3'-Splice-Site and Exon Ligation; Poly(A)pb II; Poly(A) pol; (2b); Formation of pre-mRNPs; degraded; heterogeneous nuclear ribonucleoproteins; exon 1; exon 2; AAAAAAA; Spt5; Formation of the Spliceosomal A complex; YYYY; U2 snRNP; SR-proteins; U2 snRNPs; splicing factor SF3B; CFI; splicing factor SF3A; RNA helicase; SF3b14b; Accessory Proteins; SR protein kinases; splicesome associated helicases; RNAi pathway; Formation of the Spliceosomal B complex; U4:U5:U6 tri-snRNP complex; Lariat Formation and 5'-Splice Site Cleavage; Misc.; U4 snRNP; U6 snRNP; U5 snRNP; mRNA splice site selection; SR protein phosphatases; Formation of the active Spliceosomal C complex; hnRNP regulators; Additional SR proteins; U4/U6; SR-binding sites; Putative Alternative Splicing Regulators; SR-phosphatases; intron; Formation of the Spliceosomal C complex; SR-repressor proteins
Notes on components:
- U4 snRNA: GenBank sequence: M10328, M18004
- Rnu6 RNA: GenBank sequence: M10329
- Srsf9: PMID: 12738786, PMID: 12024014 (associated with hnRNP A1 splicing)
- Sugp1: inferred from: SURP 2, G patch protein, UniProt:O60378
- Pskh1: PMID: 12466556
- Srpk1: PMID: 12773558
- SRPK2: PMID: 12773558
- Srp54a: PMID: 14729963
- Srsf1: Antagonist splicing factor
- U5 snRNA: GenBank sequence: AB021173
- U1 snRNA: GenBank sequence: J00645
- Srsf10: FUSI MOUSE PMID: 11684676
- U2: GenBank sequence: K00027
- Ppm1g: PMID: 12773558
- Srek1: PMID: 14559993. SRrp86 is a unique member of the SR protein superfamily containing one RNA recognition motif and two serine-arginine (SR)-rich domains separated by an unusual glutamic acid-lysine (EK)-rich region. Previously, we showed that SRrp86 could regulate alternative splicing by both positively and negatively modulating the activity of other SR proteins and that the unique EK domain could inhibit both constitutive and alternative splicing. These functions were most consistent with the model in which SRrp86 functions by interacting with and thereby modulating the activity of target proteins. To identify the specific proteins that interact with SRrp86, we used a yeast two-hybrid library screen and immunoprecipitation coupled to mass spectrometry. We show that SRrp86 interacts with all of the core SR proteins, as well as a subset of other splicing regulatory proteins, including SAF-B, hnRNP G, YB-1, and p72. In contrast to previous results that showed activation of SRp20 by SRrp86, we now show that SAF-B, hnRNP G, and 9G8 all antagonize the activity of SRrp86. Overall, we conclude that not only does SRrp86 regulate SR protein activity but that it is, in turn, regulated by other splicing factors to control alternative splice site selection.
- Clk1: PMID: 15010457: Inhibitor John C. Bell, PhD Professor, Depts. of Medicine and Biochemistry, Microbiology & Immunology University of Ottawa Career Scientist, Ottawa Regional Cancer Centre Associate Scientist, The Ottawa Hospital Research Institute Telephone: 613-737-7700 ext 6893 Fax: 613-247-3524 Email: [e-mail address] The control of pre-mRNA splicing by the Clk kinase family We are studying a family of kinases which we believe provide an interface between intracellular signaling networks and the post-transcriptional mechanism of mRNA splicing. We are performing a structure:function analysis of the three Clk family members to identify domains in the three proteins which are involved in regulating splicing. Using homologous recombination we are generating null strains of mice which are lacking one, two or all three Clk genes. The Clk kinases all possess dual specificity kinase activity and yeast expression systems are being used to produce large amounts of the kinase to perform a detailed analysis of the sites of serine, threonine and tyrosine autophosphorylation within the kinase.
- LOC688526 (AABR07037800.1): PMID: 14729963
References:
- Carmody SR et al. (2009) mRNA nuclear export at a glance. J Cell Sci. PMID 19494120